Geranylgeranyl pyrophosphate synthetase (gene GGPS1, UniProt P56966, BMDBP00865)

Organism: Bos taurus
Type: enzyme
EC: 2.5.1.-, 2.5.1.1, 2.5.1.29, 2.5.1.10
General function: Coenzyme transport and metabolism
Specific function: Catalyzes the trans-addition of the three molecules of IPP onto DMAPP to form geranylgeranyl pyrophosphate, an important precursor of carotenoids and geranylated proteins.

Associated metabolites
Dimethylallylpyrophosphate; Geranyl-PP; Isopentenyl pyrophosphate

Pathways
Farnesyl diphosphate biosynthesis; Farnesyl diphosphate from geranyl diphosphate and isopentenyl diphosphate: step 1/1.; Geranyl diphosphate biosynthesis; Geranyl diphosphate from dimethylallyl diphosphate and isopentenyl diphosphate: step 1/1.; Geranylgeranyl diphosphate biosynthesis; Geranylgeranyl diphosphate from farnesyl diphosphate and isopentenyl diphosphate: step 1/1; Isoprenoid biosynthesis; PATHWAY: Isoprenoid biosynthesis